Chorismate synthase (gene AROC, UniProt Q1JME4, HMDBP12871); also called CS, 5-enolpyruvylshikimate-3-phosphate phospholyase

Organism: Streptococcus pyogenes MGAS9429
EC: 4.2.3.5
Specific function: Catalyzes the anti-1,4-elimination of the C-3 phosphate and the C-6 proR hydrogen from 5-enolpyruvylshikimate-3-phosphate (EPSP) to yield chorismate, which is the branch point compound that serves as the starting substrate for the three terminal pathways of aromatic amino acid biosynthesis. This reaction introduces a second double bond into the aromatic ring system.
Domains: Chorismate_synt (PF01264)

Associated metabolites:
D-Erythrose

Pathways:
Biosynthesis of amino acids (map01230); Biosynthesis of secondary metabolites (map01110); chorismate biosynthesis; Phenylalanine, tyrosine and tryptophan biosynthesis (map00400)

Gene Ontology:
Biological process: cellular amino acid biosynthetic process; aromatic amino acid family biosynthetic process; chorismate biosynthetic process
Molecular function: chorismate synthase activity

References:
PMID 16636287